# Cannabidiolic acid
KEGG compound C10784
Also called: Cannabidiolate

Properties:
- Formula: C22H30O4
- Exact mass: 358.2144
- Mol weight: 358.47

Reactions:
- Cannabigerolate + Oxygen <=> Cannabidiolic acid + Hydrogen peroxide (R10160, EC 1.21.3.8)
- Cannabidiolic acid <=> Cannabidiol + CO2 (R12103)

Pathways:
- Biosynthesis of various plant secondary metabolites (map00999)
- Metabolic pathways (map01100)
- Biosynthesis of secondary metabolites (map01110)

Modules:
- Cannabidiol biosynthesis, malonyl-CoA => cannabidiol/dronabinol (M00894)

Classification:
- Lipids > PK  Polyketides > PK13 Aromatic polyketides > PK1312 Other aromatic polyketides

Cross-references:
- CAS: 1244-58-2
- PubChem: 12967
- ChEBI: 3359
- LIPIDMAPS: LMPK13120003
- KNApSAcK: C00002642
- J-GLOBAL: J14.354E
